Clofoctol (INN)
KEGG drug D07244
Also called: Octofene (TN)

## Properties
  Formula: C21H26Cl2O
  Exact mass: 364.1361
  Mol weight: 365.33

## Efficacy
  Antibacterial

## Interactions
  DDI search

## Classification
  Anatomical Therapeutic Chemical (ATC) classification > J ANTIINFECTIVES FOR SYSTEMIC USE > J01 ANTIBACTERIALS FOR SYSTEMIC USE > J01X OTHER ANTIBACTERIALS > J01XX Other antibacterials > J01XX03 Clofoctol

## Comment
  ATC code: J01XX03

## Cross-references
  CAS: 37693-01-9
  PubChem: 51091582
  LigandBox: D07244
  NIKKAJI: J19.423I
